MNXR103082: PPAP 18 0 20 4

Reaction: Diacylglycerol (homo sapiens, C18:0, C20:4) cytosol (MNXM146144) + phosphate (MNXM9) = Phosphatidic acid (homo sapiens, C18:0, C20:4) cytosol (MNXM147272) + H2O (WATER)
Not balanced or not checked.
Compounds:
- Diacylglycerol (homo sapiens, C18:0, C20:4) cytosol (MNXM146144; biggM:dag_hs_18_0_20_4)
- phosphate (MNXM9; chebi:43474), HO4P, charge -2, SMILES [H]OP(=O)([O-])[O-]
- Phosphatidic acid (homo sapiens, C18:0, C20:4) cytosol (MNXM147272; biggM:pa_hs_18_0_20_4)
- H2O (WATER; mnx:WATER), H2O, charge 0, SMILES [H]O[H]

The same reaction in each source database:
- BiGG PPAP_18_0_20_4 (PPAP 18 0 20 4): Phosphate + Diacylglycerol (homo sapiens, C18:0, C20:4) cytosol = H2O H2O + Phosphatidic acid (homo sapiens,  C18:0, C20:4) cytosol
